Organism: Homo sapiens

Regulation collected from pathway and interaction resources:
CLUL1 (Clusterin-like protein 1) activates [this gene product] [scConnect; PMID 31675498]
DAGLA complex acts on [this gene product] [CellChatDB, CellPhoneDB; PMID 20298715]
DAGLB complex acts on [this gene product] [CellChatDB, CellPhoneDB; PMID 20298715]
MANSC1 (MANSC domain-containing protein 1) activates [this gene product] [scConnect; PMID 31675498]
MSMB (Beta-microseminoprotein) activates [this gene product] [scConnect; PMID 31675498]
SPAG11B (Sperm-associated antigen 11B) activates [this gene product] [scConnect; PMID 31675498]
Signalling regulators without a cited paper, each activates [this gene product]: AKAP3 [Wang]
E2F4 (Transcription factor E2F4) regulates transcription of [this gene product] [HTRIdb; PMID 17531812]
FOXP3 (Forkhead box protein P3) regulates transcription of [this gene product] [HTRIdb; PMID 20554955]
73755067 acts on [this gene product] [Guide2Pharma; PMID 17765871, 20136841, 23396314]
4671 acts on [this gene product] [Guide2Pharma; PMID 17876302]
5281969 acts on [this gene product] [Guide2Pharma; PMID 17876302]
5282280 acts on [this gene product] [Guide2Pharma; PMID 17876302]
73755068 acts on [this gene product] [Guide2Pharma; PMID 18845565]

Intercellular roles and location: cell surface, extracellular, intracellular, plasma membrane, plasma membrane transmembrane, receptor, transmembrane

Target: GPR55
Identifier: Q9Y2T6
Protein name: G protein-coupled receptor 55